# HTH-type transcriptional regulator SgrR (gene SGRR, UniProt A1A7B8, HMDBP14028)

Organism: Escherichia coli APEC O1
Specific function: Activates the small RNA gene sgrS under glucose-phosphate stress conditions as well as yfdZ. Represses its own transcription under both stress and non-stress conditions. Might act as a sensor of the intracellular accumulation of phosphoglucose by binding these molecules in its C-terminal solute-binding domain.
Domains: SBP_bac_5 (PF00496), SgrR_N (PF12793)

## Gene Ontology
Biological process: positive regulation of transcription, DNA-dependent; negative regulation of transcription, DNA-dependent
Molecular function: DNA binding

## References
PMID 17293413